Expanded Glycerophospholipid metabolism in an unnamed organism (part 2 of 2)
Subsystem of Thomas2014 - The effect of aspirin resistance on platelet metabolism (constraint-based modelling) (BioModels MODEL1401290000), a genome-scale metabolic model of an unnamed organism. It holds 150 reactions and 40 genes.

- 1-Phosphatidyl-1D-myo-inositol 4-phosphate (homo sapiens, C18:0, C20:4) cytosol + ATP cytosol → pail34p hs 18 0 20 4 + ADP cytosol + H+ cytosol in the cytosol. PI4P3K 18 0 20 4, encoded by 5286 or 5287 or 5288 or 5290 or 5291 or 5293 or 5294 or 23533 or 5296 or 10870 or 8503 or 5295.
- pail34p hs 18 0 20 4 + ATP cytosol → pail345p hs 18 0 20 4 + ADP cytosol + H+ cytosol in the cytosol. PI34P5K 18 0 20 4, encoded by 8394 or 8395 or 23396.
- pail345p hs 18 0 20 4 + H2O cytosol → phosphatidylinositol 4,5-bisphosphate (homo sapiens, C18:0, C20:4) cytosol + Phosphate cytosol in the cytosol. PI345P3P 18 0 20 4, encoded by 5728.
- ATP cytosol + phosphatidylinositol 4,5-bisphosphate (homo sapiens, C18:0, C20:4) cytosol → pail345p hs 18 0 20 4 + H+ cytosol + ADP cytosol in the cytosol. PI4P5K 18 0 20 4, encoded by 200576 or 23396 or 8394 or 8395 or 8396 or 5305 or 79837.
- H2O cytosol + phosphatidylinositol 4,5-bisphosphate (homo sapiens, C18:0, C20:4) cytosol → H+ cytosol + 1D-myo-Inositol 1,4,5-trisphosphate cytosol + diacylglycerol (homo sapiens, C18:0, C20:4) cytosol in the cytosol. PI45PLC 18 0 20 4, encoded by 113026 or 23236 or 84812 or 9651 or 257068 or 89869 or 5330 or 5331 or 5332 or 5333 or 5334 or 5335 or 5336 or 51196 or 23007.
- H2O cytosol + pail hs 18 0 18 2 → H+ cytosol + dag hs 18 0 18 2 + 1D-myo-Inositol 1-phosphate cytosol in the cytosol. PIPLC 18 0 18 2, encoded by 113026 or 23236 or 84812 or 257068 or 9651 or 89869 or 5330 or 5331 or 5332 or 5333 or 5334 or 5335 or 5336 or 51196 or 23007.
- pail hs 18 0 18 2 + ATP cytosol → pail4p hs 18 0 18 2 + ADP cytosol + H+ cytosol in the cytosol. PIK4 18 0 18 2, encoded by 5297 or 5298 or 55361.
- H2O cytosol + pail4p hs 18 0 18 2 → 1D-myo-Inositol 1,4-bisphosphate cytosol + H+ cytosol + dag hs 18 0 18 2 in the cytosol. PI4PLC 18 0 18 2, encoded by 113026 or 23236 or 84812 or 9651 or 257068 or 89869 or 5330 or 5331 or 5332 or 5333 or 5334 or 5335 or 5336 or 51196 or 23007.
- pail4p hs 18 0 18 2 + ATP cytosol → H+ cytosol + pail34p hs 18 0 18 2 + ADP cytosol in the cytosol. PI4P3K 18 0 18 2, encoded by 5286 or 5287 or 5288 or 5290 or 5291 or 5293 or 5294 or 23533 or 5296 or 10870 or 8503 or 5295.
- pail34p hs 18 0 18 2 + ATP cytosol → pail345p hs 18 0 18 2 + ADP cytosol + H+ cytosol in the cytosol. PI34P5K 18 0 18 2, encoded by 8394 or 8395 or 23396.
- pail345p hs 18 0 18 2 + H2O cytosol → Phosphate cytosol + pail45p hs 18 0 18 2 in the cytosol. PI345P3P 18 0 18 2, encoded by 5728.
- pail45p hs 18 0 18 2 + ATP cytosol → H+ cytosol + ADP cytosol + pail345p hs 18 0 18 2 in the cytosol. PI4P5K 18 0 18 2, encoded by 200576 or 23396 or 8394 or 8395 or 8396 or 5305 or 79837.
- pail45p hs 18 0 18 2 + H2O cytosol → H+ cytosol + dag hs 18 0 18 2 + 1D-myo-Inositol 1,4,5-trisphosphate cytosol in the cytosol. PI45PLC 18 0 18 2, encoded by 113026 or 23236 or 84812 or 9651 or 257068 or 89869 or 5330 or 5331 or 5332 or 5333 or 5334 or 5335 or 5336 or 51196 or 23007.
- H2O cytosol + pail hs 18 0 18 1 → H+ cytosol + 1D-myo-Inositol 1-phosphate cytosol + dag hs 18 0 18 1 in the cytosol. PIPLC 18 0 18 1, encoded by 113026 or 23236 or 84812 or 257068 or 9651 or 89869 or 5330 or 5331 or 5332 or 5333 or 5334 or 5335 or 5336 or 51196 or 23007.
- pail hs 18 0 18 1 + ATP cytosol → pail4p hs 18 0 18 1 + ADP cytosol + H+ cytosol in the cytosol. PIK4 18 0 18 1, encoded by 5297 or 5298 or 55361.
- pail4p hs 18 0 18 1 + H2O cytosol → 1D-myo-Inositol 1,4-bisphosphate cytosol + dag hs 18 0 18 1 + H+ cytosol in the cytosol. PI4PLC 18 0 18 1, encoded by 113026 or 23236 or 84812 or 9651 or 257068 or 89869 or 5330 or 5331 or 5332 or 5333 or 5334 or 5335 or 5336 or 51196 or 23007.
- pail4p hs 18 0 18 1 + ATP cytosol → H+ cytosol + pail34p hs 18 0 18 1 + ADP cytosol in the cytosol. PI4P3K 18 0 18 1, encoded by 5286 or 5287 or 5288 or 5290 or 5291 or 5293 or 5294 or 23533 or 5296 or 10870 or 8503 or 5295.
- ATP cytosol + pail34p hs 18 0 18 1 → H+ cytosol + pail345p hs 18 0 18 1 + ADP cytosol in the cytosol. PI34P5K 18 0 18 1, encoded by 8394 or 8395 or 23396.
- H2O cytosol + pail345p hs 18 0 18 1 → Phosphate cytosol + pail45p hs 18 0 18 1 in the cytosol. PI345P3P 18 0 18 1, encoded by 5728.
- pail45p hs 18 0 18 1 + ATP cytosol → pail345p hs 18 0 18 1 + ADP cytosol + H+ cytosol in the cytosol. PI4P5K 18 0 18 1, encoded by 200576 or 23396 or 8394 or 8395 or 8396 or 5305 or 79837.
- H2O cytosol + pail45p hs 18 0 18 1 → 1D-myo-Inositol 1,4,5-trisphosphate cytosol + H+ cytosol + dag hs 18 0 18 1 in the cytosol. PI45PLC 18 0 18 1, encoded by 113026 or 23236 or 84812 or 9651 or 257068 or 89869 or 5330 or 5331 or 5332 or 5333 or 5334 or 5335 or 5336 or 51196 or 23007.
- H2O cytosol + pail hs 18 0 18 0 → H+ cytosol + 1D-myo-Inositol 1-phosphate cytosol + dag hs 18 0 18 0 in the cytosol. PIPLC 18 0 18 0, encoded by 113026 or 23236 or 84812 or 257068 or 9651 or 89869 or 5330 or 5331 or 5332 or 5333 or 5334 or 5335 or 5336 or 51196 or 23007.
- ATP cytosol + pail hs 18 0 18 0 → pail4p hs 18 0 18 0 + ADP cytosol + H+ cytosol in the cytosol. PIK4 18 0 18 0, encoded by 5297 or 5298 or 55361.
- H2O cytosol + pail4p hs 18 0 18 0 → dag hs 18 0 18 0 + 1D-myo-Inositol 1,4-bisphosphate cytosol + H+ cytosol in the cytosol. PI4PLC 18 0 18 0, encoded by 113026 or 23236 or 84812 or 9651 or 257068 or 89869 or 5330 or 5331 or 5332 or 5333 or 5334 or 5335 or 5336 or 51196 or 23007.
- ATP cytosol + pail4p hs 18 0 18 0 → H+ cytosol + ADP cytosol + pail34p hs 18 0 18 0 in the cytosol. PI4P3K 18 0 18 0, encoded by 5286 or 5287 or 5288 or 5290 or 5291 or 5293 or 5294 or 23533 or 5296 or 10870 or 8503 or 5295.
- ATP cytosol + pail34p hs 18 0 18 0 → H+ cytosol + pail345p hs 18 0 18 0 + ADP cytosol in the cytosol. PI34P5K 18 0 18 0, encoded by 8394 or 8395 or 23396.
- pail345p hs 18 0 18 0 + H2O cytosol → Phosphate cytosol + pail45p hs 18 0 18 0 in the cytosol. PI345P3P 18 0 18 0, encoded by 5728.
- pail45p hs 18 0 18 0 + ATP cytosol → H+ cytosol + pail345p hs 18 0 18 0 + ADP cytosol in the cytosol. PI4P5K 18 0 18 0, encoded by 200576 or 23396 or 8394 or 8395 or 8396 or 5305 or 79837.
- H2O cytosol + pail45p hs 18 0 18 0 → H+ cytosol + 1D-myo-Inositol 1,4,5-trisphosphate cytosol + dag hs 18 0 18 0 in the cytosol. PI45PLC 18 0 18 0, encoded by 113026 or 23236 or 84812 or 9651 or 257068 or 89869 or 5330 or 5331 or 5332 or 5333 or 5334 or 5335 or 5336 or 51196 or 23007.
- H2O cytosol + pail hs 16 0 20 4 → H+ cytosol + dag hs 16 0 20 4 + 1D-myo-Inositol 1-phosphate cytosol in the cytosol. PIPLC 16 0 20 4, encoded by 113026 or 23236 or 84812 or 257068 or 9651 or 89869 or 5330 or 5331 or 5332 or 5333 or 5334 or 5335 or 5336 or 51196 or 23007.
- ATP cytosol + pail hs 16 0 20 4 → pail4p hs 16 0 20 4 + ADP cytosol + H+ cytosol in the cytosol. PIK4 16 0 20 4, encoded by 5297 or 5298 or 55361.
- H2O cytosol + pail4p hs 16 0 20 4 → 1D-myo-Inositol 1,4-bisphosphate cytosol + dag hs 16 0 20 4 + H+ cytosol in the cytosol. PI4PLC 16 0 20 4, encoded by 113026 or 23236 or 84812 or 9651 or 257068 or 89869 or 5330 or 5331 or 5332 or 5333 or 5334 or 5335 or 5336 or 51196 or 23007.
- ATP cytosol + pail4p hs 16 0 20 4 → pail34p hs 16 0 20 4 + ADP cytosol + H+ cytosol in the cytosol. PI4P3K 16 0 20 4, encoded by 5286 or 5287 or 5288 or 5290 or 5291 or 5293 or 5294 or 23533 or 5296 or 10870 or 8503 or 5295.
- ATP cytosol + pail34p hs 16 0 20 4 → ADP cytosol + pail345p hs 16 0 20 4 + H+ cytosol in the cytosol. PI34P5K 16 0 20 4, encoded by 8394 or 8395 or 23396.
- pail345p hs 16 0 20 4 + H2O cytosol → pail45p hs 16 0 20 4 + Phosphate cytosol in the cytosol. PI345P3P 16 0 20 4, encoded by 5728.
- pail45p hs 16 0 20 4 + ATP cytosol → pail345p hs 16 0 20 4 + ADP cytosol + H+ cytosol in the cytosol. PI4P5K 16 0 20 4, encoded by 200576 or 23396 or 8394 or 8395 or 8396 or 5305 or 79837.
- H2O cytosol + pail45p hs 16 0 20 4 → 1D-myo-Inositol 1,4,5-trisphosphate cytosol + dag hs 16 0 20 4 + H+ cytosol in the cytosol. PI45PLC 16 0 20 4, encoded by 113026 or 23236 or 84812 or 9651 or 257068 or 89869 or 5330 or 5331 or 5332 or 5333 or 5334 or 5335 or 5336 or 51196 or 23007.
- H2O cytosol + pail hs 16 0 18 2 → H+ cytosol + 1D-myo-Inositol 1-phosphate cytosol + dag hs 16 0 18 2 in the cytosol. Phosphatidylinositol phospholipase C (C16:0,C18:2), encoded by 113026 or 23236 or 84812 or 257068 or 9651 or 89869 or 5330 or 5331 or 5332 or 5333 or 5334 or 5335 or 5336 or 51196 or 23007.
- ATP cytosol + pail hs 16 0 18 2 → pail4p hs 16 0 18 2 + ADP cytosol + H+ cytosol in the cytosol. Phosphatidylinositol 4-kinase (C16:0,C18:2), encoded by 5297 or 5298 or 55361.
- H2O cytosol + pail4p hs 16 0 18 2 → 1D-myo-Inositol 1,4-bisphosphate cytosol + H+ cytosol + dag hs 16 0 18 2 in the cytosol. Phosphatidylinositol 4-phosphate phospholipase C (C16:0,C18:2), encoded by 113026 or 23236 or 84812 or 9651 or 257068 or 89869 or 5330 or 5331 or 5332 or 5333 or 5334 or 5335 or 5336 or 51196 or 23007.
- pail4p hs 16 0 18 2 + ATP cytosol → ADP cytosol + pail34p hs 16 0 18 2 + H+ cytosol in the cytosol. PI4P3K 16 0 18 2, encoded by 5286 or 5287 or 5288 or 5290 or 5291 or 5293 or 5294 or 23533 or 5296 or 10870 or 8503 or 5295.
- ATP cytosol + pail34p hs 16 0 18 2 → H+ cytosol + pail345p hs 16 0 18 2 + ADP cytosol in the cytosol. PI34P5K 16 0 18 2, encoded by 8394 or 8395 or 23396.
- pail345p hs 16 0 18 2 + H2O cytosol → pail45p hs 16 0 18 2 + Phosphate cytosol in the cytosol. PI345P3P 16 0 18 2, encoded by 5728.
- ATP cytosol + pail45p hs 16 0 18 2 → H+ cytosol + pail345p hs 16 0 18 2 + ADP cytosol in the cytosol. PI4P5K 16 0 18 2, encoded by 200576 or 23396 or 8394 or 8395 or 8396 or 5305 or 79837.
- pail45p hs 16 0 18 2 + H2O cytosol → dag hs 16 0 18 2 + H+ cytosol + 1D-myo-Inositol 1,4,5-trisphosphate cytosol in the cytosol. Phosphatidylinositol 4,5-bisphosphate phospholipase C (C16:0, C18:2), encoded by 113026 or 23236 or 84812 or 9651 or 257068 or 89869 or 5330 or 5331 or 5332 or 5333 or 5334 or 5335 or 5336 or 51196 or 23007.
- H2O cytosol + pail hs 16 0 18 1 → diacylglycerol (homo sapiens, C16:0, C18:1) cytosol + 1D-myo-Inositol 1-phosphate cytosol + H+ cytosol in the cytosol. Phosphatidylinositol phospholipase C (C16:0,C18:1), encoded by 113026 or 23236 or 84812 or 257068 or 9651 or 89869 or 5330 or 5331 or 5332 or 5333 or 5334 or 5335 or 5336 or 51196 or 23007.
- ATP cytosol + pail hs 16 0 18 1 → ADP cytosol + pail4p hs 16 0 18 1 + H+ cytosol in the cytosol. Phosphatidylinositol 4-kinase (C16:0,C18:1), encoded by 5297 or 5298 or 55361.
- H2O cytosol + pail4p hs 16 0 18 1 → 1D-myo-Inositol 1,4-bisphosphate cytosol + diacylglycerol (homo sapiens, C16:0, C18:1) cytosol + H+ cytosol in the cytosol. Phosphatidylinositol 4-phosphate phospholipase C (C16:0,C18:1), encoded by 113026 or 23236 or 84812 or 9651 or 257068 or 89869 or 5330 or 5331 or 5332 or 5333 or 5334 or 5335 or 5336 or 51196 or 23007.
- ATP cytosol + pail4p hs 16 0 18 1 → H+ cytosol + pail34p hs 16 0 18 1 + ADP cytosol in the cytosol. PI4P3K 16 0 18 1, encoded by 5286 or 5287 or 5288 or 5290 or 5291 or 5293 or 5294 or 23533 or 5296 or 10870 or 8503 or 5295.
- ATP cytosol + pail34p hs 16 0 18 1 → pail345p hs 16 0 18 1 + ADP cytosol + H+ cytosol in the cytosol. PI34P5K 16 0 18 1, encoded by 8394 or 8395 or 23396.
- pail345p hs 16 0 18 1 + H2O cytosol → Phosphate cytosol + pail45p hs 16 0 18 1 in the cytosol. PI345P3P 16 0 18 1, encoded by 5728.
- pail45p hs 16 0 18 1 + ATP cytosol → H+ cytosol + ADP cytosol + pail345p hs 16 0 18 1 in the cytosol. PI4P5K 16 0 18 1, encoded by 200576 or 23396 or 8394 or 8395 or 8396 or 5305 or 79837.
- pail45p hs 16 0 18 1 + H2O cytosol → 1D-myo-Inositol 1,4,5-trisphosphate cytosol + diacylglycerol (homo sapiens, C16:0, C18:1) cytosol + H+ cytosol in the cytosol. Phosphatidylinositol 4,5-bisphosphate phospholipase C (C16:0, C18:1), encoded by 113026 or 23236 or 84812 or 9651 or 257068 or 89869 or 5330 or 5331 or 5332 or 5333 or 5334 or 5335 or 5336 or 51196 or 23007.
- H2O cytosol + pail hs 16 0 18 0 → H+ cytosol + diacylglycerol (homo sapiens, C16:0, C18:0) cytosol + 1D-myo-Inositol 1-phosphate cytosol in the cytosol. PIPLC 16 0 18 0, encoded by 113026 or 23236 or 84812 or 257068 or 9651 or 89869 or 5330 or 5331 or 5332 or 5333 or 5334 or 5335 or 5336 or 51196 or 23007.
- ATP cytosol + pail hs 16 0 18 0 → H+ cytosol + pail4p hs 16 0 18 0 + ADP cytosol in the cytosol. PIK4 16 0 18 0, encoded by 5297 or 5298 or 55361.
- H2O cytosol + pail4p hs 16 0 18 0 → H+ cytosol + 1D-myo-Inositol 1,4-bisphosphate cytosol + diacylglycerol (homo sapiens, C16:0, C18:0) cytosol in the cytosol. PI4PLC 16 0 18 0, encoded by 113026 or 23236 or 84812 or 9651 or 257068 or 89869 or 5330 or 5331 or 5332 or 5333 or 5334 or 5335 or 5336 or 51196 or 23007.
- ATP cytosol + pail4p hs 16 0 18 0 → H+ cytosol + ADP cytosol + pail34p hs 16 0 18 0 in the cytosol. PI4P3K 16 0 18 0, encoded by 5286 or 5287 or 5288 or 5290 or 5291 or 5293 or 5294 or 23533 or 5296 or 10870 or 8503 or 5295.
- ATP cytosol + pail34p hs 16 0 18 0 → H+ cytosol + ADP cytosol + pail345p hs 16 0 18 0 in the cytosol. PI34P5K 16 0 18 0, encoded by 8394 or 8395 or 23396.
- pail345p hs 16 0 18 0 + H2O cytosol → Phosphate cytosol + pail45p hs 16 0 18 0 in the cytosol. PI345P3P 16 0 18 0, encoded by 5728.
- ATP cytosol + pail45p hs 16 0 18 0 → H+ cytosol + ADP cytosol + pail345p hs 16 0 18 0 in the cytosol. PI4P5K 16 0 18 0, encoded by 200576 or 23396 or 8394 or 8395 or 8396 or 5305 or 79837.
- H2O cytosol + pail45p hs 16 0 18 0 → H+ cytosol + diacylglycerol (homo sapiens, C16:0, C18:0) cytosol + 1D-myo-Inositol 1,4,5-trisphosphate cytosol in the cytosol. PI45PLC 16 0 18 0, encoded by 113026 or 23236 or 84812 or 9651 or 257068 or 89869 or 5330 or 5331 or 5332 or 5333 or 5334 or 5335 or 5336 or 51196 or 23007.
- H2O cytosol + pail hs 16 0 16 0 → H+ cytosol + dag hs 16 0 16 0 + 1D-myo-Inositol 1-phosphate cytosol in the cytosol. Phosphatidylinositol phospholipase C (C16:0,C16:0), encoded by 113026 or 23236 or 84812 or 257068 or 9651 or 89869 or 5330 or 5331 or 5332 or 5333 or 5334 or 5335 or 5336 or 51196 or 23007.
- pail hs 16 0 16 0 + ATP cytosol → pail4p hs 16 0 16 0 + ADP cytosol + H+ cytosol in the cytosol. Phosphatidylinositol 4-kinase (C16:0,C16:0), encoded by 5297 or 5298 or 55361.
- H2O cytosol + pail4p hs 16 0 16 0 → H+ cytosol + dag hs 16 0 16 0 + 1D-myo-Inositol 1,4-bisphosphate cytosol in the cytosol. Phosphatidylinositol 4-phosphate phospholipase C (C16:0,C16:0), encoded by 113026 or 23236 or 84812 or 9651 or 257068 or 89869 or 5330 or 5331 or 5332 or 5333 or 5334 or 5335 or 5336 or 51196 or 23007.
- ATP cytosol + pail4p hs 16 0 16 0 → pail34p hs 16 0 16 0 + ADP cytosol + H+ cytosol in the cytosol. PI4P3K 16 0 16 0, encoded by 5286 or 5287 or 5288 or 5290 or 5291 or 5293 or 5294 or 23533 or 5296 or 10870 or 8503 or 5295.
- ATP cytosol + pail34p hs 16 0 16 0 → H+ cytosol + ADP cytosol + pail345p hs 16 0 16 0 in the cytosol. PI34P5K 16 0 16 0, encoded by 8394 or 8395 or 23396.
- pail345p hs 16 0 16 0 + H2O cytosol → pail45p hs 16 0 16 0 + Phosphate cytosol in the cytosol. PI345P3P 16 0 16 0, encoded by 5728.
- ATP cytosol + pail45p hs 16 0 16 0 → pail345p hs 16 0 16 0 + H+ cytosol + ADP cytosol in the cytosol. PI4P5K 16 0 16 0, encoded by 200576 or 23396 or 8394 or 8395 or 8396 or 5305 or 79837.
- pail45p hs 16 0 16 0 + H2O cytosol → dag hs 16 0 16 0 + H+ cytosol + 1D-myo-Inositol 1,4,5-trisphosphate cytosol in the cytosol. Phosphatidylinositol 4,5-bisphosphate phospholipase C (C16:0, C16:0), encoded by 113026 or 23236 or 84812 or 9651 or 257068 or 89869 or 5330 or 5331 or 5332 or 5333 or 5334 or 5335 or 5336 or 51196 or 23007.